Organism: Methylococcus capsulatus (strain ATCC 33009 / NCIMB 11132 / Bath)

Sub-pathway: (S)-dihydroorotate from bicarbonate
Step 2 of 3: Aspartate carbamoyltransferase catalytic subunit, gene pyrB (MCA2333), UniProt Q605F1, EC 2.1.3.2
  carbamoyl phosphate + L-aspartate = N-carbamoyl-L-aspartate + phosphate + H(+) [RHEA:20013]
  Evidence for the pathway: by sequence model

Sub-pathway: orotate from (S)-dihydroorotate (quinone route)
Step 1 of 1: Dihydroorotate dehydrogenase (quinone), gene pyrD (MCA1242), UniProt Q609J2, EC 1.3.5.2
  (S)-dihydroorotate + a quinone = orotate + a quinol [RHEA:30187]
  Cofactors: FMN
  Location: Cell membrane; Peripheral membrane protein
  Function: Catalyzes the conversion of dihydroorotate to orotate with quinone as electron acceptor.
  Evidence for the pathway: by sequence model

Sub-pathway: UMP from orotate
Step 1 of 2: Orotate phosphoribosyltransferase, gene pyrE (MCA2740), UniProt Q8VR31, EC 2.4.2.10
  orotidine 5'-phosphate + diphosphate = orotate + 5-phospho-alpha-D-ribose 1-diphosphate [RHEA:10380]
  Cofactors: Mg(2+)
  Function: Catalyzes the transfer of a ribosyl phosphate group from 5-phosphoribose 1-diphosphate to orotate, leading to the formation of orotidine monophosphate (OMP).
  Evidence for the pathway: by sequence model
Step 2 of 2: Orotidine 5'-phosphate decarboxylase, gene pyrF (MCA1094), UniProt Q609Y2, EC 4.1.1.23
  orotidine 5'-phosphate + H(+) = UMP + CO2 [RHEA:11596]
  Function: Catalyzes the decarboxylation of orotidine 5'-monophosphate (OMP) to uridine 5'-monophosphate (UMP).
  Evidence for the pathway: by sequence model

Pathway: UMP biosynthesis via de novo pathway (pyrimidine metabolism) in Methylococcus capsulatus (strain ATCC 33009 / NCIMB 11132 / Bath).
